Module M71: carbohydrate metabolic process
Bacillus subtilis subsp. subtilis str. 168, Abasy Atlas

Enriched processes: carbohydrate metabolic process (GO:0005975, q = 2.9e-02)
Method: natural decomposition of the regulatory network into locally independent modules

Genes:
- frlB: fructosamine deglycase FrlB
- frlD: fructosamine kinase FrlD
- yurJ: ABC transporter ATP-binding protein
- yurK
- yurM
- yurN
- yurO
